Type: protein
Organism: Homo sapiens

Curated causal relations that act on it:
1. Ub:E2 (complex: E2 conjugating enzyme, Ubiquitin) up-regulates the activity of [this protein] by ubiquitination.
  Evidence (PMID 34199813; Homo sapiens): The ubiquitination process is mediated sequentially by three classes of enzymes consisting of a Ub-activating enzyme E1, a Ub-conjugating enzyme E2, and a Ub ligase E3. Ub is first activated by E1 in an adenosine 5′-triphosphate (ATP)-dependent manner t

Regulated entity: TRIM67
Identifier: Q6ZTA4
Protein name: Tripartite motif-containing protein 67